Text mining of the figure suggests these Homo sapiens genes: MTOR, DNMT1, KDM5B, STAT3, PTBP1, MSC

Caption: The figure illustrates the various functions and molecular interactions of circFOXP1 in cellular processes. (A) Epigenetic regulation, showing how circFOXP1 influences DNA methylation and histone modification by recruiting DNMT1 and KDM5B. (B) The role of circFOXP1 in the PI3K/AKT signaling pathway. (C) Sequestration of RNA-binding proteins, demonstrating how circFOXP1 functions by binding to RNA-binding proteins. (D) The involvement of circFOXP1 in both canonical and non-canonical Wnt signaling pathways. (E) The miRNA sponge function of circFOXP1. (F) The translation of circFOXP1 into the protein circFOXP1-231aa via ribosomes. (by Figdraw2.0)
Paper: circFOXP1: a potential diagnostic and therapeutic target in human diseases. Qiang Yi, et al. Front Immunol. 2024;15(NA). PMC11599189, F2
Pathway figure: Figure illustrates the various functions and molecular interactions of circFOXP1 in cellular processes
